Reaction: a factor XI + H2O = a factor XIa
Not balanced or not checked.
Compounds:
- a factor XI (MNXM11541; metacycM:Factor-XI)
- H2O (WATER; mnx:WATER), H2O, charge 0, SMILES [H]O[H]
- a factor XIa (MNXM11542; metacycM:Factor-XIa)

The same reaction in each source database:
- MetaCyc: H2O + a factor XI => a factor XIa
- ModelSEED: H2O + Factor-XI = Factor-XIa

Names: coagulation factor XIIa
EC numbers: 3.4.21.38 (coagulation factor XIIa)
Source identifiers: MetaCyc RXN-10789, ModelSEED rxn44365
MetaNetX MNXR116519
